MNXR186992: reaction in the MetaNetX namespace

Reaction: 2 CO2 (MNXM13) + NADP(+) (MNXM5) + 2 ACP (MNXM740696) + a (5R,7S,8R,10E,12R,13S)-5,7,13-trihydroxy-8,12-dimethyl-3-oxotetradec-10-enoyl-[acp] (MNXM743921) = 2 Malonyl-acyl-carrierprotein- (MNXM731940) + NADPH (MNXM738702) + a (3S,4R,6E,8R,9S)-3,9-dihydroxy-4,8-dimethyldec-6-enoyl-[acp] (MNXM743922)
Not balanced or not checked.

The same reaction in each source database:
- ModelSEED rxn46651: NADPH + H+ + 2 Malonyl-acyl-carrierprotein- + (3S,4R,6E,8R,9S)-3,9-dihydroxy-4,8-dimethyldec-6-enoyl-[acp] = NADP + 2 CO2 + 2 ACP + (5R,7S,8R,10E,12R,13S)-5,7,13-trihydroxy-8,12-dimethyl-3-oxotetradec-10-enoyl-[acp]
